Curated model of A. baumannii ATCC 19606 (BioModels MODEL2406250008): Tyrosine metabolism; rn01100 Metabolic pathways
Organism: Acinetobacter baumannii ATCC 19606 = CIP 70.34 = JCM 6841
1 reaction and 4 genes.

- 3,4-Dihydroxyphenylethyleneglycol + NAD+ <-> 3,4-Dihydroxymandelaldehyde + NADH + H+ in the cytoplasm. 3,4-dihydroxyphenylethyleneglycol:NAD+ oxidoreductase (EC 1.1.1.1), encoded by PROKKA_02597 or PROKKA_01871 or PROKKA_02544 or PROKKA_02902.